Organism: Marrubium vulgare (White horehound)

Member: Peregrinol diphosphate synthase CPS1, chloroplastic, gene CPS1, UniProt A0A075FAK4, EC 4.2.1.174
  (2E,6E,10E)-geranylgeranyl diphosphate + H2O => peregrinol diphosphate [RHEA:54652] PMID:24990389
  Cofactors: Mg(2+)
  Location: Plastid, chloroplast
  Evidence for the pathway: curator inference (PMID:24990389)
Member: ent-copalyl diphosphate synthase 2, chloroplastic, gene CPS2, UniProt A0A075F9Z3, EC 4.2.-.-
  Cofactors: Mg(2+)
  Location: Plastid, chloroplast
  Function: Involved in the biosynthesis of labdane-type diterpenoid including marrubiin and other labdane-related furanoid diterpenoids with potential applications as anti-diabetics, analgesics or vasorelaxants (Probable). May be involved in the conversion of geranylgeranyl diphosphate (GGPP) to ent-copalyl diphosphate (ent-CPP) and 8-hydroxycopalyl diphosphate (LPP, labda-13-en-8-ol diphosphate) (Probable).
  Evidence for the pathway: curator inference (PMID:24990389)
Member: (+)-copalyl diphosphate synthase 3, chloroplastic, gene CPS3, UniProt A0A075FA51, EC 5.5.1.12
  (2E,6E,10E)-geranylgeranyl diphosphate => (+)-copalyl diphosphate [RHEA:24316] PMID:24990389
  Cofactors: Mg(2+)
  Location: Plastid, chloroplast
  Function: Involved in the biosynthesis of labdane-type diterpenoid including marrubiin and other labdane-related furanoid diterpenoids with potential applications as anti-diabetics, analgesics or vasorelaxants (Probable). Terpene synthase that produces (+)-copalyl diphosphate ((+)-CPP) from geranylgeranyl diphosphate (GGPP) (PubMed:24990389).
  Evidence for the pathway: curator inference (PMID:24990389)
Member: 9,13-epoxylabda-14-ene synthase, chloroplastic, gene ELS, UniProt A0A075FBG7, EC 4.2.3.189, 4.2.3.190, 4.2.3.131
  peregrinol diphosphate = (13R)-9,13-epoxylabd-14-ene + diphosphate [RHEA:54512] PMID:24990389
  (+)-copalyl diphosphate => miltiradiene + diphosphate [RHEA:33983] PMID:24990389
  8-hydroxycopalyl diphosphate = (13R)-manoyl oxide + diphosphate [RHEA:54516] PMID:24990389
  Cofactors: Mg(2+)
  Location: Plastid, chloroplast
  Function: Involved in the biosynthesis of labdane-type diterpenoid including marrubiin and other labdane-related furanoid diterpenoids with potential applications as anti-diabetics, analgesics or vasorelaxants (Probable). Terpene synthase the catalyzes the conversion of peregrinol diphosphate to 9,13(R)-epoxy-labd-14-ene, from (+)-copalyl diphosphate ((+)-CPP) to miltiradiene and from 8-hydroxycopalyl diphosphate (LPP, labda-13-en-8-ol diphosphate) to manoyl oxide (PubMed:24990389).
  Evidence for the pathway: curator inference (PMID:24990389)

Pathway: terpenoid biosynthesis (secondary metabolite biosynthesis) in Marrubium vulgare (White horehound).
